Type: phenotype
Organism: Homo sapiens

Curated causal relations that act on it:
GDNF (Glial cell line-derived neurotrophic factor) up-regulates [this phenotype] (indirect).
  Evidence (PMID 15212950; Rattus norvegicus): The glial cell line-derived neurotrophic factor (GDNF) is involved in the development and maintenance of neural tissues. In normal development, GDNF promotes survival of sympathetic, parasympathetic, and spinal motorneurons. It even promotes regeneration of spinal motor neurons after spinal cord injury.

Regulated entity: Neural_tissue_regeneration
Identifier: SIGNOR-PH68